MIR1178 (Homo sapiens): relations recorded in Comparative Toxicogenomics Database

MIR1178 is affected by Silver [PMID 24974767]; taurocholic acid [PMID 28851649].